Pathway: glycerophospholipid metabolism
Organism: Salmonella paratyphi B (strain ATCC BAA-1250 / SPB7)

Class: Membrane lipid metabolism

Member: Glycerol-3-phosphate dehydrogenase [NAD(P)+], gene gpsA (SPAB_04597), UniProt A9MVK2, EC 1.1.1.94
  dihydroxyacetone phosphate + NADH + H(+) => sn-glycerol 3-phosphate + NAD(+) [RHEA:11092]
  dihydroxyacetone phosphate + NADPH + H(+) => sn-glycerol 3-phosphate + NADP(+) [RHEA:11096]
  Location: Cytoplasm
  Evidence for the pathway: by sequence model
